Relations of Homo sapiens NXPE4 in Comparative Toxicogenomics Database, through Pathway Commons
This database curates links between chemicals and genes. Its gene-to-gene pairs are inferred by rule, often only because both genes are linked to the same chemical, so the cited papers may not show a direct effect.

NXPE4 has its expression controlled by PPARA [PMID 19710929].
NXPE4 is affected by aflatoxin B1 [PMID 27153756]; crocidolite asbestos [PMID 29523930]; ivermectin [PMID 32959892]; paracetamol [PMID 22230336]; pirinixic acid [PMID 19710929].